# amgR regulon

Organism: Pseudomonas aeruginosa PAO1
Source: Abasy Atlas

Activated targets (3):
- mexB (PA0426), resistance-nodulation-cell division (RND) multidrug efflux transporter MexB: strong evidence
- oprM (PA0427), multidrug ABC transporter: strong evidence
- mexA (PA0425), resistance-nodulation-cell division (RND) multidrug efflux membrane fusion protein MexA: strong evidence

Regulator gene: PA5200, osmolarity response regulator
